Slc1a1+Gls2
Organism: Mus musculus

Receptors in cell-cell communication lists:
- Gria1 (Glutamate receptor 1): listed by CellChatDB v2; Glutamate signalling; non-protein signaling; PMID 24155668, 14612154
- Gria2 (Glutamate receptor 2): listed by CellChatDB v2; Glutamate signalling; non-protein signaling; PMID 24155668, 14612154
- Gria3 (Glutamate receptor 3): listed by CellChatDB v2; Glutamate signalling; non-protein signaling; PMID 24155668, 14612154
- Gria4 (Glutamate receptor 4): listed by CellChatDB v2; Glutamate signalling; non-protein signaling; PMID 24155668, 14612154
- Grik1 (Glutamate receptor ionotropic, kainate 1): listed by CellChatDB v2; Glutamate signalling; non-protein signaling; PMID 24155668, 14612154
- Grik1+Grik4: listed by CellChatDB v2; Glutamate signalling; non-protein signaling; PMID 24155668, 31776169, 32594024
- Grik1+Grik5: listed by CellChatDB v2; Glutamate signalling; non-protein signaling; PMID 24155668, 31776169, 32594024
- Grik2 (Glutamate receptor ionotropic, kainate 2): listed by CellChatDB v2; Glutamate signalling; non-protein signaling; PMID 24155668, 14612154
- Grik2+Grik4: listed by CellChatDB v2; Glutamate signalling; non-protein signaling; PMID 24155668, 31776169, 32594024
- Grik2+Grik5: listed by CellChatDB v2; Glutamate signalling; non-protein signaling; PMID 24155668, 31776169, 32594024
- Grik3 (Glutamate receptor ionotropic, kainate 3): listed by CellChatDB v2; Glutamate signalling; non-protein signaling; PMID 24155668, 14612154
- Grik3+Grik4: listed by CellChatDB v2; Glutamate signalling; non-protein signaling; PMID 24155668, 31776169, 32594024
- Grik3+Grik5: listed by CellChatDB v2; Glutamate signalling; non-protein signaling; PMID 24155668, 31776169, 32594024
- Grin1+Grin2a: listed by CellChatDB v2; Glutamate signalling; non-protein signaling; PMID 24155668, 31776169, 32594024
- Grin1+Grin2b: listed by CellChatDB v2; Glutamate signalling; non-protein signaling; PMID 24155668, 31776169, 32594024
- Grin1+Grin2c: listed by CellChatDB v2; Glutamate signalling; non-protein signaling; PMID 24155668, 31776169, 32594024
- Grin1+Grin2d: listed by CellChatDB v2; Glutamate signalling; non-protein signaling; PMID 24155668, 31776169, 32594024
- Grm1 (Metabotropic glutamate receptor 1): listed by CellChatDB v2; Glutamate signalling; non-protein signaling; PMID 24155668, 14612154
- Grm2 (Metabotropic glutamate receptor 2): listed by CellChatDB v2; Glutamate signalling; non-protein signaling; PMID 24155668, 14612154
- Grm3 (Metabotropic glutamate receptor 3): listed by CellChatDB v2; Glutamate signalling; non-protein signaling; PMID 24155668, 14612154
- Grm4 (Metabotropic glutamate receptor 4): listed by CellChatDB v2; Glutamate signalling; non-protein signaling; PMID 24155668, 14612154
- Grm5 (Metabotropic glutamate receptor 5): listed by CellChatDB v2; Glutamate signalling; non-protein signaling; PMID 24155668, 14612154
- Grm6 (Metabotropic glutamate receptor 6): listed by CellChatDB v2; Glutamate signalling; non-protein signaling; PMID 24155668, 14612154
- Grm7 (Metabotropic glutamate receptor 7): listed by CellChatDB v2; Glutamate signalling; non-protein signaling; PMID 24155668, 14612154
- Grm8 (Metabotropic glutamate receptor 8): listed by CellChatDB v2; Glutamate signalling; non-protein signaling; PMID 24155668, 14612154